Lazabemide
KEGG drug group DG01259

Class:
- Neuropsychiatric agent
- DG01568  MAO inhibitor
- DG01512  Monoamine oxidase B inhibitor

Members:
- D04681  Lazabemide (USAN/INN)
- D01097  Lazabemide hydrochloride (JAN/USAN)
